SynGO synapse annotation of Gabrr2
GO-CAM causal activity model. Organism: Rattus norvegicus.
Rationale: Background: 1] In heterologous cells, the rat GABRR2 homopentamer shows a sensitivity to CACA and a lower sensitivity to picrotoxin (PMID:15733087, Fig.4/5). 2] In the postnatal brain expression of the ρ2 subunits dominate, with a proportion of 85% of all the ρ subunits (PMID:15617751) This paper: Extrasynaptic GABAc receptors have been shown to mediate spillover inhibition in hippocampal GABAergic synapses (PMID:16420458). This spillover inhibition is sensitive to CACA (see 1]). The authors conclude that this effect is mediated by extrasynaptic homopentameric rho2 GABAc receptors. The homopentameric rho2 GABAc receptors are shown to reside in the postsynaptic neuron in Fig.3 via GABA-application. Abstract: "Activation of GABAC receptors with the specific agonist cis-4-aminocrotonic acid (CACA) suppressed postsynaptic excitability and increased the membrane conductance. The GABAC receptor antagonist 1,2,5,6-tetrahydropyridine-4-ylmethylphosphinic acid (TPMPA), but not the GABAA receptor antagonist bicuculline, inhibited the effects of CACA. GABA-mediated long-lasting depolarizing responses evoked by high-frequency stimulation of local inhibitory interneurons in the CA1 area in the presence of ionotropic glutamate receptor and GABAB receptor blockers were prolonged by TPMPA, indicating that GABAC receptors are activated under these conditions.". Experimental description: "Evidence for a functional role of GABA receptors in the rat mature hippocampus"

Annotated activities:
1. transmitter-gated monoatomic ion channel activity involved in regulation of postsynaptic membrane potential, enabled by Gabrr2 [PMID 16420458]
   occurs in: GABA-ergic synapse (part of hippocampal formation) [PMID 16420458]

Gene products: Gabrr2